PDGFRA-PIK3R1-PLCG1-PTPN11 complex
Homo sapiens, CORUM

Mutational analysis shows that Y720 of PDGFRA is required for binding of SHP-2 to the PDGFRA but not for the association of PLCg, the p85 subunit of PI3K, or Src. The data strongly suggest that SHP-2 must bind to the PDGFRA to be efficiently tyrosine phosphorylated.

Synonyms: PDGFRA-PLC-gamma-1-PI3K-SHP-2 complex, PDGF stimulated
Functions: cell surface receptor protein tyrosine kinase signaling pathway
Cell line: in vitro
Purification: coimmunoprecipitation
Reference: PMID 8943348

Subunits (4):
- PLCG1 (phospholipase C gamma 1): 1-phosphatidylinositol 4,5-bisphosphate phosphodiesterase gamma-1
- PIK3R1 (phosphoinositide-3-kinase regulatory subunit 1): Phosphatidylinositol 3-kinase regulatory subunit alpha
- PTPN11 (protein tyrosine phosphatase non-receptor type 11): Tyrosine-protein phosphatase non-receptor type 11
- PDGFRA (platelet derived growth factor receptor alpha): Platelet-derived growth factor receptor alpha
